MNXR135697: 2-Acyl-sn-glycero-3-phosphoglycerol (n-C12:0) transporter via facilitated diffusion (periplasm)

Reaction: 2-Acyl-sn-glycero-3-phosphoglycerol dodecanoyl [side 1] = 2-Acyl-sn-glycero-3-phosphoglycerol dodecanoyl [side 2]
Mass and charge balanced. Transport between compartments.
Compounds:
- 2-Acyl-sn-glycero-3-phosphoglycerol dodecanoyl (MNXM146498; seedM:cpd15343)

The same reaction in each source database:
- ModelSEED rxn07953 (2-Acyl-sn-glycero-3-phosphoglycerol (n-C12:0) transporter via facilitated diffusion (periplasm); 2-Acyl-sn-glycero-3-phosphoglycerol (n-C12:0) transporter via facilitated diffusion; 2AGPG120tipp): 2-Acyl-sn-glycero-3-phosphoglycerol dodecanoyl [outside] = 2-Acyl-sn-glycero-3-phosphoglycerol dodecanoyl [inside]
